A KEGG ortholog group

Reactions catalysed:
* GTP <=> 3',5'-Cyclic GMP + Diphosphate (R00434)

Pathways:
* Purine metabolism (map00230)
* Metabolic pathways (map01100)
* Olfactory transduction (map04740)
* Phototransduction (map04744)

Diseases:
* Cone-rod dystrophy and cone dystrophy (H00481)
* Congenital stationary night blindness (H00787)
* Leber congenital amaurosis (H00837)
* Central areolar choroidal dystrophy (H01768)

Functional classification:
* KEGG Orthology (KO) > Brite Hierarchies > Protein families: metabolism > Protein kinases
* Enzymes > 4. Lyases > 4.6  Phosphorus-oxygen lyases > 4.6.1  Phosphorus-oxygen lyases (only sub-subclass identified to date) > 4.6.1.2  guanylate cyclase
* Protein kinases > Serine/threonine kinases: Other > RGC family [OT]

Name of this ortholog: guanylate cyclase 2D/E
KEGG ortholog K12321
Symbol: GUCY2D_E
EC: 4.6.1.2

Genes in model organisms:
* Homo sapiens (human): GUCY2F, GUCY2D
* Mus musculus (house mouse): Gucy2d, Gucy2e
* Rattus norvegicus (rat): Gucy2d, Gucy2e
* Danio rerio (zebrafish): gucy2d

Cross-references:
* GO: 0004383

References:
* Shyjan AW et al. Molecular cloning of a retina-specific membrane guanylyl cyclase. Neuron 9:727-37 (1992) PMID:1356371
* Venkataraman V et al. Neurocalcin delta modulation of ROS-GC1, a new model of Ca(2+) signaling. Biochemistry 47:6590-601 (2008) doi:10.1021/bi800394s
* Coleman JE and Semple-Rowland SL. GC1 deletion prevents light-dependent arrestin translocation in mouse cone photoreceptor cells. Invest Ophthalmol Vis Sci 46:12-6 (2005) doi:10.1167/iovs.04-0691
